EC 2.3.3.5: 2-methylcitrate synthase (BRENDA) (part 2 of 2)
Reaction: propanoyl-CoA + H2O + oxaloacetate = (2S,3S)-2-hydroxybutane-1,2,3-tricarboxylate + CoA

kcat:
- 1.87 s-1 for acetyl-CoA (in 50 mM HEPES pH 8.0, at 30°C); Salmonella enterica subsp. enterica serovar Typhimurium [Chittori 2011]
- 10.4 s-1 for acetyl-CoA (pH 8.0, temperature not specified in the publication, mutant enzyme G352A); Aspergillus fumigatus [Schlachter 2019]
- 11.2 s-1 for oxaloacetate (pH 8.0, temperature not specified in the publication, mutant enzyme G352A); Aspergillus fumigatus [Schlachter 2019]
- 12.2 s-1 for propanoyl-CoA (pH 8.0, temperature not specified in the publication, mutant enzyme G352A); Aspergillus fumigatus [Schlachter 2019]
- 12.5 s-1 for propionyl-CoA; Fusarium verticillioides [Domin 2009]
- 15.5 s-1 for acetyl-CoA; Fusarium solani [Domin 2009]
- 15.9 s-1 for propionyl-CoA; Fusarium solani [Domin 2009]
- 23 s-1 for oxaloacetate (pH 8.0, 25°C, purified native enzyme); Aspergillus nidulans [Brock 2000]
- 23 s-1 for propanoyl-CoA (pH 8.0, 25°C, purified native enzyme); Aspergillus nidulans [Brock 2000]
- 29.2 s-1 for oxaloacetate (pH 8.0, temperature not specified in the publication, wild-type enzyme); Aspergillus fumigatus [Schlachter 2019]
- 29.9 s-1 for acetyl-CoA; Fusarium verticillioides [Domin 2009]
- 30.1 s-1 for propanoyl-CoA (pH 8.0, temperature not specified in the publication, wild-type enzyme); Aspergillus fumigatus [Schlachter 2019]
- 32.7 s-1 for acetyl-CoA (pH 8.0, temperature not specified in the publication, wild-type enzyme); Aspergillus fumigatus [Schlachter 2019]
- 8.25 s-1 for propanoyl-CoA (in 50 mM HEPES pH 8.0, at 30°C); Salmonella enterica subsp. enterica serovar Typhimurium [Chittori 2011]

kcat/KM:
- 183 mM-1 s-1 for propanoyl-CoA (in 50 mM HEPES pH 8.0, at 30°C); Salmonella enterica subsp. enterica serovar Typhimurium [Chittori 2011]
- 2900 mM-1 s-1 for acetyl-CoA (pH 8.0, temperature not specified in the publication, mutant enzyme G352A); Aspergillus fumigatus [Schlachter 2019]
- 3200 mM-1 s-1 for oxaloacetate (pH 8.0, temperature not specified in the publication, mutant enzyme G352A); Aspergillus fumigatus [Schlachter 2019]
- 3200 mM-1 s-1 for propanoyl-CoA (pH 8.0, temperature not specified in the publication, mutant enzyme G352A); Aspergillus fumigatus [Schlachter 2019]
- 6000 mM-1 s-1 for oxaloacetate (pH 8.0, temperature not specified in the publication, wild-type enzyme); Aspergillus fumigatus [Schlachter 2019]
- 6500 mM-1 s-1 for propanoyl-CoA (pH 8.0, temperature not specified in the publication, wild-type enzyme); Aspergillus fumigatus [Schlachter 2019]
- 6600 mM-1 s-1 for acetyl-CoA (pH 8.0, temperature not specified in the publication, wild-type enzyme); Aspergillus fumigatus [Schlachter 2019]
- 7.05 mM-1 s-1 for acetyl-CoA (in 50 mM HEPES pH 8.0, at 30°C); Salmonella enterica subsp. enterica serovar Typhimurium [Chittori 2011]

Specific activity:
- 0.002 µmol/min/mg (CBS 1904, CBS 2015); Diutina catenulata [Miyakoshi 1987]
- 0.003 µmol/min/mg (wild-type strain, carbon source glucose); Aspergillus fumigatus [Ibrahim-Granet 2008]
- 0.004 µmol/min/mg (complemented methylcitrate synthase mutant 11/12 B1, carbon source glucose); Aspergillus fumigatus [Ibrahim-Granet 2008]
- 0.005 µmol/min/mg (OM-102); Diutina catenulata [Miyakoshi 1987]
- 0.0051 µmol/min/mg (nuclei-free homogenate, glucose grown cells); Yarrowia lipolytica [Uchiyama 1982]
- 0.006 µmol/min/mg (CBS 6174); Diutina catenulata [Miyakoshi 1987]
- 0.007 µmol/min/mg; Saccharomyces cerevisiae [Miyakoshi 1987]
- 0.007 µmol/min/mg (IFO 0720); Diutina catenulata [Miyakoshi 1987]
- 0.008 µmol/min/mg; Cryptococcus neoformans [Miyakoshi 1987]
- 0.009 µmol/min/mg; Citeromyces matritensis [Miyakoshi 1987]
- 0.0092 µmol/min/mg (nuclei-free homogenate, n-alkane grown cells); Yarrowia lipolytica [Uchiyama 1982]
- 0.01 µmol/min/mg; Rhizopus microsporus var. chinensis [Miyakoshi 1987]
- 0.011 µmol/min/mg; Mucor rouxianus [Miyakoshi 1987]
- 0.011 µmol/min/mg (wild-type strain, carbon source olive oil); Aspergillus fumigatus [Ibrahim-Granet 2008]
- 0.012 µmol/min/mg; Aspergillus niger, Yarrowia lipolytica [Miyakoshi 1987]
- 0.012 µmol/min/mg (CBS 565); Diutina catenulata [Miyakoshi 1987]
- 0.012 µmol/min/mg (IFO 1659, propionyl-CoA); Yarrowia lipolytica [Tabuchi 1975]
- 0.014 µmol/min/mg; Ustilago utriculosa, Cutaneotrichosporon curvatum [Miyakoshi 1987]
- 0.015 µmol/min/mg (IFO 1711); Saccharomycopsis fibuligera [Miyakoshi 1987]
- 0.016 µmol/min/mg; Debaryomyces hansenii, Torulaspora delbrueckii [Miyakoshi 1987]
- 0.016 µmol/min/mg (IFO 1744); Saccharomycopsis fibuligera [Miyakoshi 1987]
- 0.017 µmol/min/mg; Cyberlindnera saturnus [Miyakoshi 1987]
- 0.018 µmol/min/mg; Neurospora crassa, Wickerhamomyces anomalus [Miyakoshi 1987]
- 0.019 µmol/min/mg (heavy particulate fraction, glucose grown cells); Yarrowia lipolytica [Uchiyama 1982]
- 0.022 µmol/min/mg; Wickerhamiella pararugosa [Miyakoshi 1987]
- 0.023 µmol/min/mg; Starmerella gropengiesseri [Miyakoshi 1987]
- 0.025 µmol/min/mg; Ogataea angusta [Miyakoshi 1987]
- 0.027 µmol/min/mg; Vanrija humicola, Metschnikowia pulcherrima [Miyakoshi 1987]
- 0.028 µmol/min/mg (IFO 1457); Yarrowia lipolytica [Miyakoshi 1987]
- 0.029 µmol/min/mg (complemented methylcitrate synthase mutant 11/12 B1, carbon source olive oil); Aspergillus fumigatus [Ibrahim-Granet 2008]
- 0.03 µmol/min/mg (IFO 1659); Yarrowia lipolytica [Miyakoshi 1987]
- 0.03 µmol/min/mg (heavy particulate fraction, n-alkane grown cells); Yarrowia lipolytica [Uchiyama 1982]
- 0.034 µmol/min/mg (IFO 1542); Yarrowia lipolytica [Miyakoshi 1987]
- 0.038 µmol/min/mg; Schwanniomyces polymorphus [Miyakoshi 1987]
- 0.042 µmol/min/mg (CBS 0882); Kluyveromyces marxianus [Miyakoshi 1987]
- 0.052 µmol/min/mg (R-2, propionyl-CoA); Yarrowia lipolytica [Tabuchi 1975]
- 0.053 µmol/min/mg; Ustilago crus-galli [Miyakoshi 1987]
- 0.056 µmol/min/mg (CBS 0586); Kluyveromyces marxianus [Miyakoshi 1987]
- 0.065 µmol/min/mg; Priceomyces haplophilus [Miyakoshi 1987]
- 0.085 µmol/min/mg (wild-type strain, carbon source peptone); Aspergillus fumigatus [Ibrahim-Granet 2008]
- 0.086 µmol/min/mg; Starmerella magnoliae [Miyakoshi 1987]
- 0.116 µmol/min/mg; Lipomyces starkeyi [Miyakoshi 1987]
- 0.12 µmol/min/mg (partially purified preparation); Yarrowia lipolytica [Tabuchi 1975]
- 0.13 µmol/min/mg (strain SMI45); Aspergillus nidulans [Brock 2000]
- 0.165 µmol/min/mg (complemented methylcitrate synthase mutant 11/12 B1, carbon source peptone); Aspergillus fumigatus [Ibrahim-Granet 2008]
- 0.2 µmol/min/mg (strain SMB/acuA); Aspergillus nidulans [Brock 2000]
- 0.21 µmol/min/mg (IFO 1659, acetyl-CoA); Yarrowia lipolytica [Tabuchi 1975]
- 0.22 µmol/min/mg (R-2, acetyl-CoA); Yarrowia lipolytica [Tabuchi 1975]
- 0.33 µmol/min/mg; Escherichia coli [Textor 1997]
- 0.436 µmol/min/mg (substrate propionyl-CoA); Yarrowia lipolytica [Uchiyama 1976]
- 0.623 µmol/min/mg (substrate acetyl-CoA); Yarrowia lipolytica [Uchiyama 1976]
- 14.5 µmol/min/mg (purified native enzyme, with oxaloacetate and propionyl-CoA); Aspergillus nidulans [Brock 2000]
- 15.31 µmol/min/mg (propionyl-CoA); Fusarium verticillioides [Domin 2009]
- 17.7 µmol/min/mg (purified native enzyme, with oxaloacetate and propionyl-CoA); Aspergillus fumigatus [Maerker 2005]
- 19.05 µmol/min/mg (acetyl-CoA); Fusarium solani [Domin 2009]
- 19.55 µmol/min/mg (propionyl-CoA); Fusarium solani [Domin 2009]
- 28 µmol/min/mg; Rhodothermus marinus [Karlsson 2002]
- 36.6 µmol/min/mg (acetyl-CoA); Fusarium verticillioides [Domin 2009]
- 41.5 µmol/min/mg (purified native enzyme, with oxaloacetate and acetyl-CoA); Aspergillus nidulans [Brock 2000]
- 48 µmol/min/mg (purified native enzyme, with oxaloacetate and acetyl-CoA); Aspergillus fumigatus [Maerker 2005]

Function:
- metabolism (methylcitrate cycle); Aspergillus fumigatus [Ibrahim-Granet 2008]
- metabolism (the enzyme is essential in propionic acid metabolism); Aspergillus niger [Kobayashi 2013]
- metabolism (the enzyme is involved in the 2-methylcitrate cycle pathway which plays a significant role in the detoxification of propionyl-CoA in bacteria); Mycolicibacterium neoaurum [Zhang 2020]
- metabolism (the enzyme is involved in the methylcitric acid cycle); Bacillus subtilis [Reddick 2017]
- metabolism (the enzyme is involved in the propionate degradation pathway); Escherichia coli [Digianantonio 2017]
- metabolism (the enzyme is specific to the methylcitrate cycle and essential for mycobacteria to grow on propionate as the sole carbon source); Mycolicibacterium smegmatis [Liu 2019]
- metabolism (the fungi-specific 2-methylcitrate cycle is responsible for detoxifying propionyl-CoA, a toxic metabolite produced as the fungus breaks down proteins and amino acids. The enzyme responsible for this detoxification is 2-methylcitrate synthase (mcsA) and is a potential candidate for the design of new anti-fungals); Aspergillus fumigatus [Schlachter 2019]
- physiological function (propionyl-CoA detoxification); Fusarium solani, Fusarium verticillioides, Aspergillus nidulans [Domin 2009, Fleck 2008]

Expression:
- down-regulated (the nitrogen regulator GlnR regulates the methylcitrate cycle through direct repression of the transcription of the prpDBC operon); Mycolicibacterium smegmatis [Liu 2019]
- up-regulated (the de novo protein SynGltA stimulates the prp operon. SynGltA allows cells to recover from a defect in central carbon and energy metabolism by altering the regulation of an alternative metabolic pathway. Specifically, SynGltA dramatically enhances the expression of prpC, a gene encoding methylcitrate synthase in the propionate degradation pathway. This endogenous protein has promiscuous catalytic activity, which when overexpressed, compensates for the deletion of citrate synthase); Escherichia coli [Digianantonio 2017]

Localisation:
- cytoplasm; Salmonella enterica [Rocco 2010]
- mitochondrial matrix; Aspergillus nidulans [Brock 2000]
- mitochondrion; Yarrowia lipolytica, Aspergillus niger [Uchiyama 1982, Kobayashi 2013]
- mitochondrion (enzyme possesses a mitochondrial signal import sequence); Aspergillus nidulans, Aspergillus fumigatus [Brock 2000, Maerker 2005]
- soluble; Mycobacterium tuberculosis [Eniyan 2015]

Source tissue:
- hypha; Aspergillus nidulans [Brock 2000]
- mycelium; Aspergillus fumigatus [Maerker 2005]

Post-translational modification:
- proteolytic modification (N-terminal processing of the mitochondrial signal import sequence); Aspergillus nidulans [Brock 2000]

Variants:
- construction of an enzyme deletion mutant strain, which is unable to grow on propionate as sole carbon source, phenotype and growth behaviour analysis, accumulation of propionyl-CoA, morphology of conidia, deletion leads to an attenuation of virulence, overview; Aspergillus fumigatus [Maerker 2005]
- construction of an enzyme deletion mutant strain, which is unable to grow on propionate, phenotype and growth behaviour, overview; Aspergillus nidulans [Brock 2000]
- AW81Y (no measurable activity); Aspergillus fumigatus [Schlachter 2019]
- G352A (mutation does not appear to have an impact on positioning of active site residues); Aspergillus fumigatus [Schlachter 2019]
- G419A (no measurable activity); Aspergillus fumigatus [Schlachter 2019]

Subunits:
- x * 42900, calculated from amino acid sequence; Mycobacterium tuberculosis [Eniyan 2015]
- x * 43000, SDS-PAGE; Mycobacterium tuberculosis [Eniyan 2015]
- x * 43683, calculated from sequence; Cupriavidus necator [Ewering 2006a]
- x * 45000, native enzyme, SDS-PAGE, x * 514100, sequence calculation; Aspergillus fumigatus [Maerker 2005]
- x * 51300, SDS-PAGE; Aspergillus niger [Kobayashi 2013]
- decamer; Salmonella enterica subsp. enterica serovar Typhimurium [Chittori 2011]
- dimer; Escherichia coli, Rhodothermus marinus [Karlsson 2002]
- dimer (2 * 43000, native and recombinant enzyme, SDS-PAGE, 2 * 50580, sequence calculation); Aspergillus nidulans [Brock 2000]

Molecular weight:
- 42570 Da (prpC1, amino acid sequence calculated from cDNA); Corynebacterium glutamicum [Claes 2002]
- 42600 Da (prpC2, amino acid sequence calculated from cDNA); Corynebacterium glutamicum [Claes 2002]
- 42690 Da (amino acid sequence calculated from cDNA); Paraburkholderia sacchari [Braemer 2002]
- 42720 Da (amino acid sequence); Cupriavidus metallidurans [Braemer 2001]
- 42900 Da (x * 42900, calculated from amino acid sequence); Mycobacterium tuberculosis [Eniyan 2015]
- 43000 Da (2 * 43000, native and recombinant enzyme, SDS-PAGE, 2 * 50580, sequence calculation); Aspergillus nidulans [Brock 2000]
- 43000 Da (SDS-PAGE); Escherichia coli [Textor 1997]
- 43000 Da (x * 43000, SDS-PAGE); Mycobacterium tuberculosis [Eniyan 2015]
- 43100 Da (amino acid sequence calculated from cDNA); Escherichia coli [Brock 2002]
- 43683 Da (x * 43683, calculated from sequence); Cupriavidus necator [Ewering 2006a]
- 45000 Da (x * 45000, native enzyme, SDS-PAGE, x * 514100, sequence calculation); Aspergillus fumigatus [Maerker 2005]
- 49000 Da (determined by SDS-PAGE); Fusarium solani, Fusarium verticillioides [Domin 2009]
- 50580 Da (2 * 43000, native and recombinant enzyme, SDS-PAGE, 2 * 50580, sequence calculation); Aspergillus nidulans [Brock 2000]
- 51300 Da (x * 51300, SDS-PAGE); Aspergillus niger [Kobayashi 2013]
- 514100 Da (x * 45000, native enzyme, SDS-PAGE, x * 514100, sequence calculation); Aspergillus fumigatus [Maerker 2005]
- 90000 Da (native enzyme, gel filtration); Aspergillus nidulans [Brock 2000]

pH optimum:
- 8; Cupriavidus necator [Ewering 2006a]
- 8 (assay at); Aspergillus fumigatus [Schlachter 2019]
- 8-8.5; Yarrowia lipolytica [Uchiyama 1976]
- 8-9; Aspergillus fumigatus [Maerker 2005]
- 8.5-9.5; Aspergillus nidulans [Brock 2000]
- 9; Escherichia coli [Textor 1997]

pH range:
- 5.5-10.5; Aspergillus nidulans [Brock 2000]
- 6-9.5; Yarrowia lipolytica [Uchiyama 1976]
- 8-9 (maximum activity); Fusarium solani, Fusarium verticillioides [Domin 2009]

Temperature optimum:
- 45 °C; Yarrowia lipolytica, Cupriavidus necator [Uchiyama 1976, Ewering 2006a]
- 45-50 °C; Escherichia coli [Textor 1997]
- 45-52 °C; Aspergillus nidulans [Brock 2000]
- 50-60 °C; Aspergillus fumigatus [Maerker 2005]
- 85 °C; Rhodothermus marinus [Karlsson 2002]

Temperature range:
- 10-50 °C; Yarrowia lipolytica [Uchiyama 1976]
- 20-70 °C; Aspergillus nidulans [Brock 2000]
- 40-90 °C; Rhodothermus marinus [Karlsson 2002]
- 49-54 °C (maximum activity); Fusarium solani, Fusarium verticillioides [Domin 2009]

pI:
- 6.9 (2 peaks); Aspergillus fumigatus [Maerker 2005]
- 7.82 (calculated from sequence); Cupriavidus necator [Ewering 2006a]
- 8.6 (calculated from amino acid sequence); Mycobacterium tuberculosis [Eniyan 2015]
- 9 (2 peaks); Aspergillus fumigatus [Maerker 2005]

pH stability:
- 5-9 (3 h, stable); Aspergillus fumigatus [Maerker 2005]

Thermal stability:
- 40 °C (3 h, stable up to); Aspergillus fumigatus [Maerker 2005]
- 50 °C (activity completely lost after 10 min); Yarrowia lipolytica [Uchiyama 1976]
- 52-60 °C (the enzyme has a melting temperature of 52°C. Tm increases to 60°C when the enzyme is preincubated with 0.1 mM oxaloacetate); Salmonella enterica subsp. enterica serovar Typhimurium [Chittori 2011]
- 60 °C (half-life 11 min); Aspergillus fumigatus [Maerker 2005]
- 95 °C (half-life at 90°C is 12 min, active even at mesophilic temperatures, at 40°C enzyme retains 20-30% of the maximum activity); Rhodothermus marinus [Karlsson 2002]

Crystal structure:
- crystallization is performed at room temperature using the sitting-drop vapor diffusion method and MRC 2-drop 96-well crystallization plates; Aspergillus fumigatus [Schlachter 2019]

Cloning:
- expressed in Escherichia coli BL21(DE3) cells; Mycobacterium tuberculosis, Aspergillus niger [Eniyan 2015, Kobayashi 2013]
- expression in Escherichia coli; Cupriavidus necator, Aspergillus fumigatus [Ewering 2006a, Schlachter 2019]
- expression in Escherichia coli with polyhistidine tags; Bacillus subtilis [Reddick 2017]
- gene mscA, DNA and amino acid sequence determination and analysis, overexpression in Aspergillus nidulans; Aspergillus nidulans [Brock 2000]
- gene prpC sequenced; Escherichia coli, Salmonella enterica [Karlsson 2002, Gerike 1998, Brock 2002]
- gene sequenced; Pseudomonas aeruginosa [Karlsson 2002]
- genome sequencing, prpDBC gene cluster, prpC2 gene for 2-methylcitrate synthase, cloned into vector pTrc99a and expressed in Escherichia coli; Corynebacterium glutamicum [Claes 2002]
- into the pCR2.1 and pUChph1 vectors; Aspergillus fumigatus [Ibrahim-Granet 2008]
- into the vector pJET1.2 for sequencing, into a modified pET43.1a vector for expression in Escherichia coli BL21DE3 Rosetta 2 cells; Fusarium solani, Fusarium verticillioides [Domin 2009]
- pRES1, prpC gene cloned into mutant Escherichia coli W620; Escherichia coli [Gerike 1998]
- prpC cloned, sequenced and expressed in Escherichia coli; Paraburkholderia sacchari [Braemer 2002]
- prpC encoded enzyme complements a prpC mutant of Salmonella enterica serovar Typhimurium, transduction of genomic DNA ligated into the cosmid pHC79 to Escherichia coli S17-1; Cupriavidus metallidurans [Braemer 2001]
- the chromosomal gene encoding the 2-methyl-cis-aconitate hydratase is disrupted by direct insertion of a copy of an additional 2-methylcitrate synthase gene (prpc). 2-Methylcitrate synthase is expressed under the control of the constitutive kanamycin-resistance gene resulting in up to 20fold higher specific 2-methylcitrate synthase activities in comparison to the wild-type. The disruption of the acnM gene by insertion of prpC leads to a propionate- and levulinate-negative phenotype of the engineered strains and accumulation of 2-methylcitrate in the medium; Cupriavidus necator [Ewering 2006b]

Purification:
- HisTrap column chromatography; Aspergillus niger [Kobayashi 2013]
- native enzyme 136fold to homogeneity; Aspergillus fumigatus [Maerker 2005]
- native enzyme 72.5fold from strain SMB/acuA; Aspergillus nidulans [Brock 2000]
- Ni-NTA column chromatography; Mycobacterium tuberculosis [Eniyan 2015]
- on a gravity-flow Ni-NTA agarose column; Fusarium solani, Fusarium verticillioides [Domin 2009]
- partial; Yarrowia lipolytica [Tabuchi 1975]
- partially; Pseudomonas aeruginosa [Watson 1983]

Application:
- agriculture (implications for propionate as an antifungal agent); Aspergillus nidulans [Braemer 2001]
- drug development (androstenedione is an important steroid medicine intermediate that is obtained via the degradation of phytosterols by mycobacteria. The production process of androstenedione is mainly the degradation of the phytosterol aliphatic side chain, which is accompanied by the production of propionyl CoA. Excessive accumulation of intracellular propionyl-CoA produces a toxic effect in mycobacteria, which restricts the improvement of production efficiency. Biotransformation at low nitrogen levels can be improved by enhancing the methylcitrate cycle with transcriptional regulators PrpR and GlnR of Mycobacterium neoaurum); Mycolicibacterium neoaurum [Zhang 2020]
- drug development (the fungi-specific 2-methylcitrate cycle is responsible for detoxifying propionyl-CoA, a toxic metabolite produced as the fungus breaks down proteins and amino acids. The enzyme responsible for this detoxification is 2-methylcitrate synthase (mcsA) and is a potential candidate for the design of new anti-fungals); Aspergillus fumigatus [Schlachter 2019]
- medicine (invasive aspergillosis is a life-threatening disease mainly caused by the fungus Aspergillus fumigatus, blocking of methylcitrate synthase abrogates fungal growth and provides a suitable target for new antifungals); Aspergillus fumigatus [Ibrahim-Granet 2008]

Names used:
- 2-MC synthase; Salmonella enterica [Rocco 2010]
- 2-MCS; Salmonella enterica subsp. enterica serovar Typhimurium [Chittori 2011]
- 2-MCS1; Cupriavidus necator [Ewering 2006a]
- 2-methylcitrate synthase 2; Cupriavidus necator [Ewering 2006a]
- citrate synthase II; Escherichia coli [Textor 1997]
- citrate synthase/2-methylcitrate synthase (bifunctional enzyme with 2.3-fold higher activity as a 2-methylcitrate synthase); Bacillus subtilis [Reddick 2017]
- MCS; Aspergillus niger, Mycolicibacterium smegmatis [Kobayashi 2013, Liu 2019]
- mcsA; Aspergillus fumigatus [Schlachter 2019]
- Methylcitrate synthase; Aspergillus nidulans, Aspergillus fumigatus, Fusarium solani, Fusarium verticillioides, Aspergillus niger, Mycolicibacterium smegmatis, Mycolicibacterium neoaurum [Brock 2000, Maerker 2005, Ibrahim-Granet 2008, Domin 2009, Fleck 2008, Kobayashi 2013, Liu 2019, Zhang 2020]
- mmgD (bifunctional citrate/2-methylcitrate synthase); Bacillus subtilis [Reddick 2017]
- MscA; Aspergillus fumigatus [Maerker 2005]
- PrpC; Corynebacterium glutamicum, Salmonella enterica, Salmonella enterica subsp. enterica serovar Typhimurium, Escherichia coli, Mycolicibacterium smegmatis, Mycolicibacterium neoaurum [Claes 2002, Rocco 2010, Chittori 2011, Digianantonio 2017, Liu 2019, Zhang 2020]
- prpC2; Cupriavidus necator [Ewering 2006a]
- Rv1131; Mycobacterium tuberculosis [Eniyan 2015]

References:
[Uchiyama 1982] Uchiyama, H.; Ando, M.; Toyonaka, Y.; Tabuchi, T. Subcellular localization of the methylcitric-acid-cycle enzymes in propionate metabolism of Yarrowia lipolytica (1982), Eur. J. Biochem., 125, 523-527.
[Miyakoshi 1987] Miyakoshi, S.; Uchiyama, H.; Someya, T.; Satoh, T.; Tabuchi, T. Distribution of the methylcitric acid cycle and beta-oxidation pathway for propionate catabolism in fungi (1987), Agric. Biol. Chem., 51, 2381-2387.
[Karlsson 2002] Karlsson, E.N.; Abou-Hachem, M.; Holst, O.; Danson, M.J.; Hough, D.W. Rhodothermus marinus: a thermophilic bacterium producing dimeric and hexameric citrate synthase isoenzymes (2002), Extremophiles, 6, 51-56.
[Brock 2000] Brock, M.; Fischer, R.; Linder, D.; Buckel, W. Methylcitrate synthase from Aspergillus nidulans: implications for propionate as an antifungal agent (2000), Mol. Microbiol., 35, 961-973.
[Tabuchi 1975] Tabuchi, T.; Uchiyama, H. Methylcitrate condensing and methylisocitrate cleaving enzymes; evidence for the pathway of oxidation of propionyl-CoA to pyruvate via C7-tricarboxylic acids (1975), Agric. Biol. Chem., 39, 2035-2042.
[Uchiyama 1976] Uchiyama, H.; Tabuchi, T. Properties of methylcitrate synthase from Candida lipolytica (1976), Agric. Biol. Chem., 40, 1411-1418.
[Watson 1983] Watson, D.; Lindel, D.L.; Fall, R. Pseudomonas aeruginosa contains an inducible methylcitrate synthase (1983), Curr. Microbiol., 8, 17-21.
[Textor 1997] Textor, S.; Wendisch, V.F.; De Graaf, A.A.; Mueller, U.; Linder, M.I.; Linder, D.; Buckel, W. Propionate oxidation in Escherichia coli: evidence for operation of a methylcitrate cycle in bacteria (1997), Arch. Microbiol., 168, 428-436.
[Gerike 1998] Gerike, U.; Hough, D.W.; Russell, N.J.; Dyall-Smith, M.L.; Danson, M.J. Citrate synthase and 2-methylcitrate synthase: structural, functional and evolutionary relationships (1998), Microbiology, 144, 929-935.
[Braemer 2001] Braemer, C.O.; Steinbuechel, A. The methylcitric acid pathway in Ralstonia eutropha: new genes identified involved in propionate metabolism (2001), Microbiology, 147, 2203-2214.
[Braemer 2002] Braemer, C.O.; Silva, L.F.; Gomez, J.G.C.; Priefert, H.; Steinbuechel, A. Identification of the 2-methylcitrate pathway involved in the catabolism of propionate in the polyhydroxyalkanoate-producing strain Burkholderia sacchari IPT101T and analysis of a mutant accumulating a copolyester with higher 3-hydroxyvalerate content (2002), Appl. Environ. Microbiol., 68, 271-279.
[Brock 2002] Brock, M.; Maerker, C.; Schuetz, A.; Voelker, U.; Buckel, W. Oxidation of propionate to pyruvate in Escherichia coli: Involvement of methylcitrate dehydratase and aconitase (2002), Eur. J. Biochem., 269, 6184-6194.
[Claes 2002] Claes, W.A.; Puehler, A.; Kalinowski, J. Identification of two prpDBC gene clusters in Corynebacterium glutamicum and their involvement in propionate degradation via the 2-methylcitrate cycle (2002), J. Bacteriol., 184, 2728-2739.
[Maerker 2005] Maerker, C.; Rohde, M.; Brakhage, A.A.; Brock, M. Methylcitrate synthase from Aspergillus fumigatus. Propionyl-CoA affects polyketide synthesis, growth and morphology of conidia (2005), FEBS J., 272, 3615-3630.
[Ewering 2006a] Ewering, C.; Braemer, C.O.; Bruland, N.; Bethke, A.; Steinbuechel, A. Occurrence and expression of tricarboxylate synthases in Ralstonia eutropha (2006), Appl. Microbiol. Biotechnol., 71, 80-89.
[Ewering 2006b] Ewering, C.; Heuser, F.; Benoelken, J.K.; Braemer, C.O.; Steinbuechel, A. Metabolic engineering of strains of Ralstonia eutropha and Pseudomonas putida for biotechnological production of 2-methylcitric acid (2006), Metab. Eng., 8, 587-602.
[Ibrahim-Granet 2008] Ibrahim-Granet, O.; Dubourdeau, M.; Latgé, J.; Ave, P.; Huerre, M.; Brakhage, A.; Brock, M. Methylcitrate synthase from Aspergillus fumigatus is essential for manifestation of invasive aspergillosis (2008), Cell. Microbiol., 10, 134-148.
[Rocco 2010] Rocco, C.J.; Escalante-Semerena, J.C. In Salmonella enterica, 2-methylcitrate blocks gluconeogenesis (2010), J. Bacteriol., 192, 771-778.
[Domin 2009] Domin, N.; Wilson, D.; Brock, M. Methylcitrate cycle activation during adaptation of Fusarium solani and Fusarium verticillioides to propionyl-CoA-generating carbon sources (2009), Microbiology, 155, 3903-3912.
[Fleck 2008] Fleck, C.B.; Brock, M. Characterization of an acyl-CoA: carboxylate CoA-transferase from Aspergillus nidulans involved in propionyl-CoA detoxification (2008), Mol. Microbiol., 68, 642-656.
[Chittori 2011] Chittori, S.; Savithri, H.S.; Murthy, M.R. Crystal structure of Salmonella typhimurium 2-methylcitrate synthase: Insights on domain movement and substrate specificity (2011), J. Struct. Biol., 174, 58-68.
[Eniyan 2015] Eniyan, K.; Bajpai, U. Cloning, expression, purification and bioinformatic analysis of 2-methylcitrate synthase from Mycobacterium tuberculosis (2015), Asian Pac. J. Trop. Med., 8, 19-23.
[Kobayashi 2013] Kobayashi, K.; Hattori, T.; Honda, Y.; Kirimura, K. Gene identification and functional analysis of methylcitrate synthase in citric acid-producing Aspergillus niger WU-2223L (2013), Biosci. Biotechnol. Biochem., 77, 1492-1498.
[Reddick 2017] Reddick, J.J.; Sirkisoon, S.; Dahal, R.A.; Hardesty, G.; Hage, N.E.; Booth, W.T.; Quattlebaum, A.L.; Mills, S.N.; Meadows, V.G.; Adams, S.L.H.; Doyle, J.S.; Kiel, B.E. First biochemical characterization of a methylcitric acid cycle from Bacillus subtilis strain 168 (2017), Biochemistry, 56, 5698-5711 .
[Digianantonio 2017] Digianantonio, K.M.; Korolev, M.; Hecht, M.H. A non-natural protein rescues cells deleted for a key enzyme in central metabolism (2017), ACS Synth. Biol., 6, 694-700 .
[Schlachter 2019] Schlachter, C.R.; Klapper, V.; Radford, T.; Chruszcz, M. Comparative studies of Aspergillus fumigatus 2-methylcitrate synthase and human citrate synthase (2019), Biol. Chem., 400, 1567-1581 .
[Liu 2019] Liu, W.B.; Liu, X.X.; Shen, M.J.; She, G.L.; Ye, B.C. The nitrogen regulator GlnR directly controls transcription of the prpDBC operon involved in methylcitrate cycle in Mycobacterium smegmatis (2019), J. Bacteriol., 201, e00099-19 .
[Zhang 2020] Zhang, Y.; Zhou, X.; Wang, X.; Wang, L.; Xia, M.; Luo, J.; Shen, Y.; Wang, M. Improving phytosterol biotransformation at low nitrogen levels by enhancing the methylcitrate cycle with transcriptional regulators PrpR and GlnR of Mycobacterium neoaurum (2020), Microb. Cell Fact., 19, 13 .